Relations of Homo sapiens LINC02905 in Comparative Toxicogenomics Database, through Pathway Commons

LINC02905 is affected by valproic acid [PMID 29154799].